Dimethylallyl diphosphate biosynthesis in Clarkia xantiana (Gunsight clarkia)

Class: Isoprenoid biosynthesis

Sub-pathway: dimethylallyl diphosphate from isopentenyl diphosphate
Step 1 of 1: Isopentenyl-diphosphate Delta-isomerase II, gene IPI2, UniProt Q39664, EC 5.3.3.2
  isopentenyl diphosphate = dimethylallyl diphosphate [RHEA:23284]
